Organism: Burkholderia pseudomallei (strain K96243)

Sub-pathway: dimethylallyl diphosphate from (2E)-4-hydroxy-3-methylbutenyl diphosphate
Step 1 of 1: 4-hydroxy-3-methylbut-2-enyl diphosphate reductase 1, gene ispH1 (BPSL0919), UniProt Q63WH0, EC 1.17.7.4
  isopentenyl diphosphate + 2 oxidized [2Fe-2S]-[ferredoxin] + H2O = (2E)-4-hydroxy-3-methylbut-2-enyl diphosphate + 2 reduced [2Fe-2S]-[ferredoxin] + 2 H(+) [RHEA:24488]
  dimethylallyl diphosphate + 2 oxidized [2Fe-2S]-[ferredoxin] + H2O = (2E)-4-hydroxy-3-methylbut-2-enyl diphosphate + 2 reduced [2Fe-2S]-[ferredoxin] + 2 H(+) [RHEA:24825]
  Cofactors: [4Fe-4S] cluster
  Evidence for the pathway: by sequence model
Step 1 of 1: 4-hydroxy-3-methylbut-2-enyl diphosphate reductase 2, gene ispH2 (BPSS2168), UniProt P0DMK8, EC 1.17.7.4
  isopentenyl diphosphate + 2 oxidized [2Fe-2S]-[ferredoxin] + H2O = (2E)-4-hydroxy-3-methylbut-2-enyl diphosphate + 2 reduced [2Fe-2S]-[ferredoxin] + 2 H(+) [RHEA:24488]
  dimethylallyl diphosphate + 2 oxidized [2Fe-2S]-[ferredoxin] + H2O = (2E)-4-hydroxy-3-methylbut-2-enyl diphosphate + 2 reduced [2Fe-2S]-[ferredoxin] + 2 H(+) [RHEA:24825]
  Cofactors: [4Fe-4S] cluster
  Function: Catalyzes the conversion of 1-hydroxy-2-methyl-2-(E)-butenyl 4-diphosphate (HMBPP) into a mixture of isopentenyl diphosphate (IPP) and dimethylallyl diphosphate (DMAPP). Acts in the terminal step of the DOXP/MEP pathway for isoprenoid precursor biosynthesis.
  Evidence for the pathway: by sequence model

Pathway: dimethylallyl diphosphate biosynthesis (isoprenoid biosynthesis) in Burkholderia pseudomallei (strain K96243).
